MNXR177265: RXN-8611.c

Reaction: diphosphate + Cadalene = (2E,6E)-farnesyl diphosphate
Not balanced or not checked.
Compounds:
- diphosphate (MNXM11; chebi:33019), HO7P2, charge -3, SMILES [H]OP(=O)([O-])OP(=O)([O-])[O-]
- Cadalene (MNXM16489; chebi:89476), C15H18, charge 0, SMILES CC1=CC2=C(C(C)C)C=CC(C)=C2C=C1
- (2E,6E)-farnesyl diphosphate (MNXM1363833; chebi:175763), C15H25O7P2, charge -3, SMILES CC(C)=CCC/C(C)=C/CC/C(C)=C/COP(=O)([O-])OP(=O)([O-])[O-]
EC numbers: 4.2.3.-

The same reaction in each source database:
- ModelSEED rxn25036 (RXN-8611.c): Farnesyldiphosphate = PPi + 7 H+ + cadalene
